Pathway figure: PHLDA3 in the PI3K/AKT signaling pathway
Paper: The Role of PHLDA3 in Cancer Progression and Its Potential as a Therapeutic Target. Walied A. Kamel, et al. Cancers (Basel). 2025 Apr;17(7). PMC11988131, F1
Possible Homo sapiens genes, matched automatically to the figure's text: PHLDA3, ANGPT1, ANGPT2, ANGPT4, AREG, BDNF, CSF1, EFNA1, EFNA2, EFNA3, EFNA4, EFNA5, EGF, EREG, FGF1, FGF10, FGF16, FGF17, FGF18, FGF19, FGF2, FGF20, FGF21, FGF22, FGF23, FGF3, FGF4, FGF5, FGF6, FGF7, FGF8, FGF9, FLT3LG, HGF, IGF1, IGF2, INS, KITLG, NGF, NTF3, NTF4, PDGFA, PDGFB, PDGFC, PDGFD, PGF, TGFA, VEGFA, VEGFB, VEGFC, VEGFD, PIK3CA, PIK3CB, PIK3CD, PIK3CG, PIK3R3, PIK3R4, PIK3R5, PIK3R6, PIK3R1, PIK3R2, AKT1, AKT2, AKT3, TP53, TP63, TP73

Caption: Role of PHLDA3 in the PI3K/AKT signaling pathway. (A) A schematic diagram of PHLDA3. PH–Pleckstrin Homology. (B) Growth factor stimulation activates PI3K, which converts PIP2 into PIP3, facilitating AKT recruitment to the cell membrane via its PH domain. PHLDA3 competitively binds to PIP3, thereby inhibiting AKT activation and downstream signaling. p53 binds to PHLDA3 and regulates its expression at the transcriptional level
